2-methylhexadecanoyl-CoA (cpd41266) in ModelSEED biochemistry

formula C38H64N7O17P3S, charge -4; SMILES CCCCCCCCCCCCCCC(C)C(=O)SCCNC(=O)CCNC(=O)[C@H](O)C(C)(C)COP(=O)([O-])OP(=O)([O-])OC[C@H]1O[C@@H](n2cnc3c(N)ncnc32)[C@H](O)[C@@H]1OP(=O)([O-])[O-]; InChIKey QZFDHHYXOIZHRU-FWWYCUMBSA-J

Synonyms: 2-methylhexadecanoyl-coenzyme A(4-)

ChEBI 84182

Formed in:
- ATP + CoA + 2-methylhexadecanoate <=> PPi + AMP + 2-methylhexadecanoyl-CoA (rxn51867)
Consumed in:
- 2 H+ + 2 Malonyl-CoA + 2-methylhexadecanoyl-CoA <=> 3 CoA + 2 CO2 + 6-(hexadecan-2-yl)-4-hydroxy-pyran-2-one (rxn52172)
- 3 H+ + 3 Malonyl-CoA + 2-methylhexadecanoyl-CoA <=> 4 CoA + 3 CO2 + 4-hydroxy-6-(3-methyl-2-oxoheptadecyl)pyran-2-one (rxn52186)